Organism: Bacteroidaceae
Source: RegPrecise 3
Regulator type: Transcription factor
Regulation mode: repressor
Genomes: Bacteroides thetaiotaomicron VPI-5482 (10 genes); Bacteroides fragilis NCTC 9343 (7 genes); Bacteroides ovatus ATCC 8483 (10 genes); Bacteroides uniformis ATCC 8492 (10 genes); Bacteroides vulgatus ATCC 8482 (11 genes); Bacteroides stercoris ATCC 43183 (10 genes); Bacteroides eggerthii DSM 20697 (11 genes); Bacteroides dorei DSM 17855 (7 genes); Bacteroides plebeius DSM 17135 (7 genes); Bacteroides cellulosilyticus DSM 14838 (5 genes)
Most common sites: TTTGTGCCCGCACACGAA, TTCGTGTGCGGGCACAAA, TTTGTGCACGATAACGAC, TTCGTGCACGGAAACGAC, ATCGTGTACGTAAACGAA, TCCGTGTGCGTGCACAAA

Regulated gene orthologs, most conserved first:
- hexT (Hexuronate transporter): 10 of 10 genomes (BT4105, BF0809, BACOVA_04896, BACUNI_03603, BVU_1794, BACSTE_03308, BACEGG_00860, BACDOR_03281, BACPLE_00504, BACCELL_03118)
- kdgR (Predicted transcriptional regulator for altronate catabolism, LacI family): 10 of 10 genomes (BT0487, BF2720, BACOVA_03831, BACUNI_01826, BVU_3054, BACSTE_00506, BACEGG_01787, BACDOR_02922, BACPLE_00833, BACCELL_04099)
- kdgK (2-dehydro-3-deoxygluconate kinase (EC 2.7.1.45)): 9 of 10 genomes (BT0488, BF2719, BACOVA_03830, BACUNI_01828, BVU_3055, BACSTE_00505, BACEGG_01788, BACDOR_02921, BACPLE_00831)
- kdgA (2-dehydro-3-deoxyphosphogluconate aldolase (EC 4.1.2.14)): 9 of 10 genomes (BT0489, BF2718, BACOVA_03829, BACUNI_01830, BVU_3056, BACSTE_00504, BACEGG_01790, BACDOR_02920, BACPLE_00830)
- uxaA (Altronate hydrolase (EC 4.2.1.7)): 9 of 10 genomes (BT0486, BACOVA_03832, BACUNI_01825, BVU_3053, BACSTE_00507, BACEGG_01786, BACDOR_02923, BACPLE_00834, BACCELL_04100)
- sgcC (putative phosphotransferase enzyme II, C component): 8 of 10 genomes (BT4107, BACOVA_04898, BACUNI_03601, BVU_1796, BACSTE_03306, BACEGG_00862, BACDOR_03279, BACPLE_00506)
- kduI2 (4-deoxy-L-threo-5-hexosulose-uronate ketol-isomerase (EC 5.3.1.17)): 8 of 10 genomes (BT4106, BACOVA_04897, BACUNI_03602, BVU_1795, BACSTE_03307, BACEGG_00861, BACDOR_03280, BACPLE_00505)
- kduI1 (4-deoxy-L-threo-5-hexosulose-uronate ketol-isomerase (EC 5.3.1.17)): 7 of 10 genomes (BT3231, BF0082, BACOVA_00140, BACUNI_04204, BACSTE_02324, BACEGG_03270, BACCELL_02166)
- kduD (2-deoxy-D-gluconate 3-dehydrogenase (EC 1.1.1.125)): 7 of 10 genomes (BT3232, BF0083, BACOVA_00141, BACUNI_04203, BACSTE_02323, BACEGG_03269, BACCELL_02167)
- BT3233 (putative secreted glycosyl hydrolase): 5 of 10 genomes (BT3233, BF0084, BACOVA_00143, BACSTE_02322, BACEGG_03268)
- susC_Kdg (TonB-dependent outer membrane transporter of pectin oligosaccharides): 1 of 10 genomes (BVU_1120)
- susD_Kdg (Outer membrane polysaccharide binding protein for pectin oligosaccharides): 1 of 10 genomes (BVU_1119)
- BVU_1118 (hypothetical secreted protein): 1 of 10 genomes (BVU_1118)
- PF09492 (Pectate lyase, secreted): 1 of 10 genomes (BVU_1116)

Regulog: KdgR - Bacteroidaceae
Biological process: Glucuronate utilization; Galacturonate utilization
Effector: 2-keto-3-deoxygluconate
Regulator family: LacI
